FANCD2: pathway-derived functional interactions
Reactome functional interaction network. Organism: Homo sapiens.

- FANCD2 acts on [catalysis, same complex, shared input] RPS27A, UBA52, UBB, UBC.
- FANCD2 is acted on by [activation, same complex, same reaction, shared input] FANCG.
- FANCD2 is acted on by [activation, same complex, shared input] ATR, ATRIP, FAAP100, FANCA, FANCB, FANCC, FANCE, FANCF, FANCL, RPA1, RPA2, UBE2T.
- FANCD2 is acted on by [activation] ATM, BARD1, BRCA1, HES1, HUS1, MRE11, NBN, RAD1, RAD17, RAD50, RAD9A, RFC2, RFC3, RFC4, RFC5, TOPBP1.
- FANCD2 is functionally linked, without direction, to [activation, catalysis, inhibition] USP1, WDR48.
- FANCD2 is functionally linked, without direction, to [same complex, shared input] BRCA2, CENPS, CENPX, DCLRE1A, EME1, ERCC1, ERCC4, FAAP20, FAAP24, FAN1, FANCI, FANCM, H2AX, MUS81, PALB2, POLN, RPA3, SLX1A, SLX4, XRCC3.